Organism: Streptomyces fradiae (Streptomyces roseoflavus)

Member: Cytidylyl-2-hydroxypropylphosphonate hydrolase, gene fomD, UniProt D2SNF7, EC 3.6.1.-
  cytidine 5'-({hydroxy[(S)-2-hydroxypropyl]phosphonoyl}phosphate) + H2O => (S)-2-hydroxypropylphosphonate + CMP + H(+) [RHEA:77231] PMID:30010320
  Cofactors: Mn(2+), Co(2+)
  Regulation: Hydrolysis of (S)-HPP-CMP is inhibited by CDP.
  Function: Involved in fosfomycin biosynthesis (PubMed:30010320). Catalyzes the hydrolysis of cytidylyl (S)-2-hydroxypropylphosphonate ((S)-HPP-CMP) to give (S)-2-hydroxypropylphosphonate ((S)-HPP) and CMP (PubMed:30010320). Can also hydrolyze (R)-HPP-CMP and cytidylyl 2-hydroxyethylphosphonate (HEP-CMP), which is a biosynthetic intermediate before C-methylation, but the catalytic efficiency is much higher with (S)-HPP-CMP (PubMed:30010320).
  Evidence for the pathway: experimental (PMID:30010320)

Pathway: fosfomycin biosynthesis (antibiotic biosynthesis) in Streptomyces fradiae (Streptomyces roseoflavus).
